MNXR170090: reaction in the MetaNetX namespace

Reaction: reduced [NADPH--hemoprotein reductase] (MNXM1090405) + 8,9-epoxy-(5Z,11Z,14Z)-eicosatrienoate (MNXM6139) + O2 (MNXM735438) = oxidized [NADPH--hemoprotein reductase] (MNXM1090406) + 20-hydroxy-8,9-epoxy-(5Z,11Z,14Z)-eicosatrienoate (MNXM745272) + H2O (WATER)
Not balanced or not checked.

The same reaction in each source database:
- Rhea 53572: 8,9-epoxy-(5Z,11Z,14Z)-eicosatrienoate + reduced [NADPH--hemoprotein reductase] + O2 = 20-hydroxy-8,9-epoxy-(5Z,11Z,14Z)-eicosatrienoate + oxidized [NADPH--hemoprotein reductase] + H2O + H(+)
